Organism: Homo sapiens

Subunits
Proteasome activator complex subunit 1 (PSME1, UniProt Q06323). Implicated in immunoproteasome assembly and required for efficient antigen processing. The PA28 activator complex enhances the generation of class I binding peptides by altering the cleavage pattern of the proteasome.
Proteasome activator complex subunit 2 (PSME2, UniProt Q9UL46). Implicated in immunoproteasome assembly and required for efficient antigen processing. The PA28 activator complex enhances the generation of class I binding peptides by altering the cleavage pattern of the proteasome.

Enzyme or complex: PA28 complex